MNXR144336: reaction in the MetaNetX namespace

Reaction: acetyl-CoA (MNXM1104266) + lividomycin A (MNXM723111) = Acetyllividomycin A (MNXM166871) + CoA (MNXM727276)
Not balanced or not checked.
EC numbers: 2.3.1

The same reaction in each source database:
- SABIO-RK 11238: Acetyl-CoA + Lividomycin A = Coenzyme A + Acetyllividomycin A
